RUNX1 regulates transcription of genes involved in differentiation of HSCs

Organism: Homo sapiens
Source: Reactome R-HSA-8939236; GO: regulation of hematopoietic stem cell differentiation (GO:1902036)

Part of: Transcriptional regulation by RUNX1

The RUNX1:CBFB complex regulates transcription of the SPI1 (PU.1) gene, involved in differentiation of hematopoietic stem cells (HSCs). RUNX1 recruits histone methyltransferase KMT2A (MLL) to the SPI1 gene locus, leading to generation of the activating H3K4Me3 mark on nucleosomes associated with the SPI1 promoter and the upstream regulatory element (Huang et al. 2011). SPI1 transactivation represses self-renewal and proliferation of HSCs (Fukuchi et al. 2008) and is needed for commitment of HSCs to specific hematopoietic lineages (Imperato et al. 2015).
As a component of the TAL1 transcription factor complex, involved in acute T cell lymphoblastic leukemia (T-ALL), RUNX1 can promote growth and inhibit apoptosis of hematopoietic stem cells by stimulating transcription of the MYB gene and possibly the TRIB2 gene (Sanda et al. 2012, Mansour et al. 2014).
Evidence (PubMed): 22012064, 25749719, 18787208, 22897851, 25394790

Steps in order:

Step 1: RUNX1 binds YAP1
RUNX1, presumably in complex with CBFB, binds to YAP1 (Levy, Adamovich et al. 2008; Levy, Reuven and Shaul 2008). Phosphorylation of YAP1 by ABL1 in response to DNA damage prevents binding of YAP1 to RUNX1 (Levy, Adamovich et al. 2008).
Reaction: YAP1 + RUNX1:CBFB => RUNX1:CBFB:YAP1
Compartment: nucleoplasm
Negative regulators: p-S456-ABL1
Where:
  RUNX1:CBFB = complex of RUNX1, CBFB
  RUNX1:CBFB:YAP1 = complex of YAP1, RUNX1:CBFB
  p-S456-ABL1: with O-phospho-L-serine at 456
Evidence (PubMed): 18701449, 18280240
Follows, from another pathway: CBFB binds RUNX1 (in Regulation of RUNX1 Expression and Activity)
Leads to: step 2

Step 2: The complex of RUNX1 and YAP1 binds the ITCH gene promoter
The complex of RUNX1, presumably associated with CBFB, and YAP1 binds the promoter of the ITCH gene, encoding the E3 ubiquitin-protein ligase ITCH (Levy, Reuven and Shaul 2008).
Reaction: RUNX1:CBFB:YAP1 + ITCH gene => RUNX1:CBFB:YAP1:ITCH gene
Compartment: nucleoplasm
Where:
  RUNX1:CBFB:YAP1:ITCH gene = complex of RUNX1:CBFB:YAP1, ITCH gene
Evidence (PubMed): 18701449
Leads to: step 3

Step 3: ITCH gene expression is stimulated by RUNX1 and YAP1
Expression of the ITCH gene, encoding the E3 ubiquitin-protein ligase ITCH, is directly stimulated by binding of the complex of RUNX1 and YAP1 to the ITCH promoter (Levy, Reuven and Shaul 2008).
ITCH is an important regulator of hematopoietic stem cell (HSC) function and homeostasis. ITCH reduces the proliferation rate of HSCs by downregulating NOTCH1 (Rathinam et al. 2011).
Reaction: ITCH gene [nucleoplasm] => ITCH [cytosol]
Positive regulators: RUNX1:CBFB:YAP1:ITCH gene [nucleoplasm] (active unit: RUNX1:CBFB:YAP1)
Evidence (PubMed): 21478879, 18701449

Step 4: KMT2A (MLL) binds RUNX1
Histone methyltransferase KMT2A (MLL) binds to RUNX1 (AML1) both in the presence and absence of CBFB (Huang et al. 2011).
Reaction: RUNX1:CBFB + KMT2A => RUNX1:CBFB:KMT2A
Compartment: nucleoplasm
Where:
  RUNX1:CBFB:KMT2A = complex of RUNX1:CBFB, KMT2A
Evidence (PubMed): 22012064
Follows, from another pathway: CBFB binds RUNX1 (in Regulation of RUNX1 Expression and Activity)
Leads to: step 5

Step 5: RUNX1:CBFB:KMT2A binds SPI1 (PU.1) gene
RUNX1 recruits histone methyltransferase KMT2A (MLL) to the SPI1 (PU.1) gene locus (Huang et al. 2011). This interaction was demonstrated by using endogenous mouse proteins and DNA, as well as by expressing recombinant human KMT2A and RUNX1 in mouse myeloid progenitor cell line 416B.
Reaction: SPI1 gene:Nucleosome + RUNX1:CBFB:KMT2A => RUNX1:CBFB:KMT2A:SPI1 gene:Nucleosome
Compartment: nucleoplasm
Where:
  SPI1 gene:Nucleosome = complex of Nucleosome (Deacetylated), SPI1 Gene
  Nucleosome (Deacetylated) = complex of 2 HIST1H4 (H4C1), 2 Histone H2B, 2 Histone H2A, 2 Histone H3
  Histone H2B = any of HIST1H2BK, HIST3H2BB, HIST1H2BA (H2BC1), HIST1H2BC (H2BC4), HIST1H2BD (H2BC5), HIST1H2BL, HIST1H2BN, HIST1H2BM, HIST1H2BB (H2BC3), HIST1H2BH (H2BC9), HIST1H2BO, HIST2H2BE, HIST1H2BJ, H2BFS (H2BC12L)
  Histone H2A = any of Histone H2A-Bbd (H2AB1), HIST1H2AB (H2AC4), HIST1H2AJ, HIST1H2AD (H2AC7), HIST1H2AC (H2AC6), HIST2H2AA3, HIST2H2AC, H2AFJ (H2AJ), H2AFV (H2AZ2), H2AFX (H2AX)
  Histone H3 = any of HIST1H3A (H3C1), HIST2H3A (H3C15), H3F3A (H3-3A)
  RUNX1:CBFB:KMT2A:SPI1 gene:Nucleosome = complex of SPI1 gene:Nucleosome, RUNX1:CBFB:KMT2A
Evidence (PubMed): 22012064
Leads to: step 6

Step 6: KMT2A trimethylates nucleosomes at the SPI1 gene locus producing H3K4Me3 mark
Once recruited to the SPI1 (PU.1) gene locus, KMT2A (MLL) histone methyltransferase trimethylates nucleosomes associated with the SPI1 promoter and the upstream regulatory element. KMT2A creates the H3K4Me3 mark on histone H3 at the SPI1 gene, a characteristic of transcriptionally active chromatin (Huang et al. 2011).
Reaction: 6 SAM + RUNX1:CBFB:KMT2A:SPI1 gene:Nucleosome => 6 SAH + RUNX1:CBFB:KMT2A:SPI1 gene:H3K4me3-Nucleosome
Compartment: nucleoplasm
Catalyst: RUNX1:CBFB:KMT2A:SPI1 gene:Nucleosome, histone H3K4 methyltransferase activity (active unit: KMT2A)
Where:
  SAM = S-adenosyl-L-methionine zwitterion
  SAH = S-adenosyl-L-homocysteine zwitterion
  RUNX1:CBFB:KMT2A:SPI1 gene:H3K4me3-Nucleosome = complex of SPI1 gene:H4K3me3-Nucleosome, RUNX1:CBFB:KMT2A
  SPI1 gene:H4K3me3-Nucleosome = complex of Nucleosome with H3K4me3, SPI1 Gene
  Nucleosome with H3K4me3 = complex of 2 HIST1H4 (H4C1), 2 Histone H2B, 2 Histone H2A, 2 Histone H3 (H3K4me3)
  Histone H3 (H3K4me3) = any of Me3K5-H3F3A (H3-3A), Me3K5-HIST1H3A (H3C1), Me3K5-HIST2H3A (H3C15)
  Me3K5-H3F3A (H3-3A): with N6,N6,N6-trimethyl-L-lysine at 5
  Me3K5-HIST1H3A (H3C1): with N6,N6,N6-trimethyl-L-lysine at 5
  Me3K5-HIST2H3A (H3C15): with N6,N6,N6-trimethyl-L-lysine at 5
Evidence (PubMed): 22012064
Leads to: step 7

Step 7: SPI1 (PU.1) gene transcription is stimulated by RUNX1:CBFB:KMT2A
The SPI1 (PU.1) transcription factor represses self renewal and proliferation of HSCs (Fukuchi et al. 2008) and is needed for commitment of HSCs to specific hematopoietic lineages (Imperato et al. 2015), for example differentiation of lymphoid cells. SPI1 gene transcription is directly stimulated by the RUNX1:CBFB transcription factor complex, in the presence of the activating histone methyltransferase KMT2A (MLL) (Huang et al. 2011).
Reaction: SPI1 gene:Nucleosome => SPI1
Compartment: nucleoplasm
Positive regulators: RUNX1:CBFB:KMT2A:SPI1 gene:H3K4me3-Nucleosome (active unit: RUNX1:CBFB:KMT2A)
Evidence (PubMed): 22012064, 25749719, 18787208
Leads on, in another pathway, to: SPI1 (PU.1), PML isoform 4, and EP300 bind the promoter of the CEBPE gene (in Transcriptional regulation of granulopoiesis); SPI1 (PU.1), CEBPA and DEK bind the promoter of the CSF3R (G-CSFR) gene (in Transcriptional regulation of granulopoiesis); CSF3R gene expression is enhanced by SPI1 (PU.1), CEBPA, and DEK (in Transcriptional regulation of granulopoiesis); RUNX1, SPI1 (PU.1), GATA2, TAL1 (SCL), FLI1, and MYB bind the CEBPA promoter (in Transcriptional regulation of granulopoiesis)

Step 8: TP73 tetramer translocates to the nucleus
TP73 (p73) possesses both a nuclear localization signal (NLS) and a nuclear export signal (NES) and can shuttle between the nucleus and the cytosol (Inoue et al. 2002).
Reaction: TP73 Tetramer [cytosol] => TP73 Tetramer [nucleoplasm]
Where:
  TP73 Tetramer = complex of 4 TP73
Evidence (PubMed): 11847229
Leads to: step 15

Step 9: ITCH polyubiquitinates TP73
The E3 ubiquitin-protein ligase ITCH polyubiquitinates TP73 (p73), targeting it for degradation. In response to DNA damage, ITCH levels are downregulated, allowing TP73 to accumulate (Rossi et al. 2005). Downregulation of ITCH in response to DNA damage is the consequence of DNA damage-induced phosphorylation of YAP1 by ABL1. YAP1 phosphorylated by ABL1 is no longer able to bind to RUNX1, and the complex of RUNX1 and YAP1 is needed for transcription of the ITCH gene (Levy, Reuven and Shaul 2008).
Reaction: TP73 Tetramer + 12 ubiquitin => PolyUb-TP73 tetramer
Compartment: cytosol
Catalyst: ITCH, ubiquitin protein ligase activity (EC 2.3.2.-)
Where:
  ubiquitin = any of RPS27A(1-76), UBA52(1-76), UBB(1-76), UBB(77-152), UBB(153-228), UBC(1-76), UBC(77-152), UBC(153-228), UBC(229-304), UBC(305-380), UBC(381-456), UBC(457-532), UBC(533-608), UBC(609-684)
  PolyUb-TP73 tetramer = complex of 4 PolyUb-TP73
  PolyUb-TP73: with ubiquitinylated lysine
Evidence (PubMed): 18701449, 15678106
Leads to: step 10

Step 10: 26S proteasome degrades TP73 polyubiquitinated by ITCH
ITCH-mediated polyubiquitination of TP73 (p73) targets TP73 for proteasome-mediated degradation (Rossi et al. 2005).
Reaction: PolyUb-TP73 tetramer => 12 ubiquitin
Compartment: cytosol
Catalyst: 26S proteasome, endopeptidase activity
Where:
  26S proteasome = complex of 20S CP, 19S regulatory particle
  20S CP = complex of 2 20S CP inner ring, 2 20S CP outer ring
  20S CP inner ring = complex of PSMB3, PSMB7, PSMB5, PSMB6, PSMB4, PSMB2, PSMB1
  20S CP outer ring = complex of PSMA6, PSMA3, PSMA7, PSMA1, PSMA5, PSMA2, PSMA4
  19S regulatory particle = complex of 19S RP lid, 19S RP base
  19S RP lid = complex of PSMD8, LP2
  LP2 = complex of 19S RP Lid Module 1, 19S RP LP3
  19S RP Lid Module 1 = complex of PSMD11, RPN8:RPN5:RPN9:RPN11
  RPN8:RPN5:RPN9:RPN11 = complex of PSMD14, PSMD7, PSMD12, PSMD13
  19S RP LP3 = complex of PSMD6, PSMD3, SEM1
  19S RP base = complex of ADRM1, PSMD1, RPT5:RPT4, PSMC2:PSMC1:PSMD2, RPT3:RPT6
  RPT5:RPT4 = complex of PSMC6, PSMC3
  PSMC2:PSMC1:PSMD2 = complex of RPT1:RPT2, PSMD2
  RPT1:RPT2 = complex of PSMC1, PSMC2
  RPT3:RPT6 = complex of PSMC5, PSMC4
Evidence (PubMed): 15678106

Step 11: RUNX1 binds the core TAL1 complex
RUNX1, in complex with CBFB, binds to the core TAL1 complex consisting of TAL1 (SCL), TCF3 (E2A) or TCF12 (HEB), LMO1 or LMO2, LDB1 and GATA1, GATA2 or GATA3 (Wilson et al. 2010, Tijssen et al. 2011, Sanda et al. 2012, Mansour et al. 2014, Hoang et al. 2016). Assembly of the RUNX1- and GATA3-containing TAL1 complex is positively regulated by the CDK7-containing CAK complex (Kwiatkowski et al. 2014).
Reaction: SCL core complex + RUNX1:CBFB => RUNX1:CBFB:TAL1 core complex
Compartment: nucleoplasm
Positive regulators: CAK
Where:
  SCL core complex = complex of LMO1,LMO2, GATA1-3, LDB1, TAL1, E2A/HEB
  LMO1,LMO2 = any of LMO1, LMO2
  GATA1-3 = any of GATA1, GATA2, GATA3
  E2A/HEB = any of TCF3, TCF12
  RUNX1:CBFB:TAL1 core complex = complex of SCL core complex, RUNX1:CBFB
  CAK = complex of CDK7, MNAT1, CCNH
Evidence (PubMed): 21571218, 27137657, 25043025, 20887958, 22897851, 25394790
Follows, from another pathway: CBFB binds RUNX1 (in Regulation of RUNX1 Expression and Activity)
Leads to: step 12

Step 12: RUNX1-containing TAL1 complex binds the MYB gene enhancer
The TAL1 complex containing GATA3, RUNX1 and CBFB binds the MYB gene enhancer element (Sanda et al. 2012, Mansour et al. 2014). Binding of the RUNX1-containing TAL1 complex to the MYB gene enhancer can be facilitated by the presence of the MYB transcription factor (Mansour et al. 2014).
Reaction: RUNX1:CBFB:GATA3-TAL1 core complex,MYB:RUNX1:CBFB:GATA3-TAL1 core complex + MYB gene => RUNX1:CBFB:GATA3-TAL1 core complex:MYB gene
Compartment: nucleoplasm
Where:
  RUNX1:CBFB:GATA3-TAL1 core complex,MYB:RUNX1:CBFB:GATA3-TAL1 core complex = any of RUNX1:CBFB:GATA3-TAL1 core complex, MYB:RUNX1:CBFB:GATA3-TAL1 core complex
  RUNX1:CBFB:GATA3-TAL1 core complex = complex of GATA3-TAL1 core complex, RUNX1:CBFB
  GATA3-TAL1 core complex = complex of LMO1,LMO2, LDB1, GATA3, TAL1, E2A/HEB
  MYB:RUNX1:CBFB:GATA3-TAL1 core complex = complex of GATA3-TAL1 core complex, MYB, RUNX1:CBFB
  RUNX1:CBFB:GATA3-TAL1 core complex:MYB gene = complex of RUNX1:CBFB:GATA3-TAL1 core complex,MYB:RUNX1:CBFB:GATA3-TAL1 core complex, MYB gene
Evidence (PubMed): 22897851, 25394790
Leads to: step 13

Step 13: MYB gene transcription is stimulated by the RUNX1-containing TAL1 complex
Expression of the MYB gene is stimulated by binding of the RUNX1-containing TAL1 complex to the MYB gene enhancer (Sanda et al. 2012, Mansour et al. 2014). MYB transcription factor encoded by the MYB gene can bind to the RUNX1-containing TAL1 complex at the MYB gene enhancer to further facilitate MYB gene expression, thus creating a positive feedback loop (Mansour et al. 2014). In addition, somatic mutations at the TAL1 gene enhancer enable binding of the TAL1 complex containing MYB, RUNX1 and MYB-associated histone acetyltransferase CBP (CREBBP) to the TAL1 gene enhancer, creating a super-enhancer, which further amplifies the positive feedback loop involved in the MYB gene regulation (Mansour et al. 2014).
Reaction: MYB gene => MYB
Compartment: nucleoplasm
Positive regulators: RUNX1:CBFB:GATA3-TAL1 core complex:MYB gene (active unit: RUNX1:CBFB:GATA3-TAL1 core complex,MYB:RUNX1:CBFB:GATA3-TAL1 core complex)
Evidence (PubMed): 22897851, 25394790

Step 14: ABL1 phosphorylates YAP1
In response to DNA damage, ABL1 phosphorylates YAP1 on tyrosine residue Y407 (corresponds to Y357 in the YAP1 splicing isoform 3, known as YAP1-1beta, which was used in the study by Levy, Adamovich et al. 2008).
Reaction: YAP1 + ATP => ADP + p-Y407-YAP1
Compartment: nucleoplasm
Catalyst: p-S456-ABL1, protein tyrosine kinase activity (EC 2.7.10.2)
Where:
  p-Y407-YAP1: with O4'-phospho-L-tyrosine at 407
Evidence (PubMed): 18280240
Follows, from another pathway: Activated ATM phosphorylates ABL1 (in Recruitment and ATM-mediated phosphorylation of repair and signaling proteins at DNA double strand breaks)
Leads to: step 15

Step 15: YAP1 binds TP73
YAP1, phosphorylated on tyrosine residue Y407 (Y357 in the splicing isoform 3, known as YAP1-1beta) by the protein tyrosine kinase ABL1, activated in response to DNA damage, forms a complex with TP73. ABL1-phosphorylated YAP1 can no longer bind RUNX1 (Levy, Adamovich et al. 2008; Levy, Reuven and Shaul 2008). Binding of phosphorylated YAP1 to TP73 may target TP73 to promoters of pro-apoptotic target genes instead of cell cycle arrest genes (Levy, Adamovich et al. 2008).
Reaction: TP73 Tetramer + p-Y407-YAP1 => p-Y407-YAP1:TP73 tetramer
Compartment: nucleoplasm
Where:
  p-Y407-YAP1:TP73 tetramer = complex of TP73 Tetramer, p-Y407-YAP1
Evidence (PubMed): 18701449, 18280240

Genes (85): ABL1, ADRM1, CBFB, CCNH, CDK7, GATA1, GATA2, GATA3, H2AB1, H2AC14, H2AC18, H2AC20, H2AC4, H2AC6, H2AC7, H2AJ, H2AX, H2AZ2, H2BC1, H2BC11, H2BC12, H2BC12L, H2BC13, H2BC14, H2BC15, H2BC17, H2BC21, H2BC26, H2BC3, H2BC4, H2BC5, H2BC9, H3-3A, H3C1, H3C15, H4C1, ITCH, KMT2A, LDB1, LMO1, LMO2, MNAT1, MYB, PSMA1, PSMA2, PSMA3, PSMA4, PSMA5, PSMA6, PSMA7, PSMB1, PSMB2, PSMB3, PSMB4, PSMB5, PSMB6, PSMB7, PSMC1, PSMC2, PSMC3, PSMC4, PSMC5, PSMC6, PSMD1, PSMD11, PSMD12, PSMD13, PSMD14, PSMD2, PSMD3, PSMD6, PSMD7, PSMD8, RPS27A, RUNX1, SEM1, SPI1, TAL1, TCF12, TCF3, TP73, UBA52, UBB, UBC, YAP1